Pathway: AMP biosynthesis via salvage pathway
Organism: Rickettsia rickettsii (strain Sheila Smith)

Class: Purine metabolism

Sub-pathway: AMP from ADP
Step 1 of 1: Adenylate kinase, gene adk (A1G_05450), UniProt A8GT48, EC 2.7.4.3
  AMP + ATP = 2 ADP [RHEA:12973]
  Location: Cytoplasm
  Evidence for the pathway: by sequence model
